Organism: Homo sapiens
Location: Membrane; Multi-pass membrane protein
General function: Involved in solute:hydrogen antiporter activity
Specific function: Involved in pH regulation to eliminate acids generated by active metabolism or to counter adverse environmental conditions. Major proton extruding system driven by the inward sodium ion chemical gradient. Seems to play an important role in colonic sodium absorption
Domains: Na_H_Exchanger (PF00999)

Associated metabolites
Sodium

Gene Ontology
Component: cell part; membrane part; intrinsic to membrane; integral to membrane
Function: substrate-specific transmembrane transporter activity; inorganic cation transmembrane transporter activity; ion transmembrane transporter activity; cation transmembrane transporter activity; monovalent inorganic cation transmembrane transporter activity; hydrogen ion transmembrane transporter activity; monovalent cation:hydrogen antiporter activity; sodium:hydrogen antiporter activity; solute:cation antiporter activity; solute:hydrogen antiporter activity; transmembrane transporter activity; transporter activity
Process: regulation of ph; cation homeostasis; biological regulation; monovalent inorganic cation homeostasis; establishment of localization; transport; regulation of biological quality; ion transport; sodium ion transport; monovalent inorganic cation transport; transmembrane transport; cation transport; homeostatic process; chemical homeostasis; ion homeostasis

References
PMID 15815621, PMID 15489334, PMID 16959974, PMID 10444453

Protein: Sodium/hydrogen exchanger 2 (gene SLC9A2, UniProt Q9UBY0, HMDBP03072, locus 2q11.2); also called NHE-2, Na(+)/H(+) exchanger 2, Solute carrier family 9 member 2